Organism: Homo sapiens

Regulation collected from pathway and interaction resources:
- Binding partners, no direction known: SEL1L [HINT, IntAct; PMID 19706418, 22119785, 33961781]

Intercellular roles and location: intracellular

Target: FOXRED2
Identifier: Q8IWF2
Protein name: FAD-dependent oxidoreductase domain-containing protein 2